MNXR107658: (S)-2-hydroxy-2-(4-hydroxyphenyl)acetate:oxygen 1-oxidoreductase

Reaction: (S)-4-hydroxymandelate (MNXM1301) + H(+) (MNXM1) + O2 (MNXM735438) = CO2 (MNXM13) + 4-hydroxybenzaldehyde (MNXM577) + H2O2 (MNXM732620)
Mass and charge balanced.
Compounds:
- (S)-4-hydroxymandelate (MNXM1301; chebi:17210), C8H7O4, charge -1, SMILES O=C([O-])[C@@H](O)C1=CC=C(O)C=C1
- H(+) (MNXM1; mnx:PROTON), H, charge 1, SMILES [H+]
- O2 (MNXM735438; chebi:15379), O2, charge 0, SMILES O=O
- CO2 (MNXM13; chebi:16526), CO2, charge 0, SMILES O=C=O
- 4-hydroxybenzaldehyde (MNXM577; chebi:17597), C7H6O2, charge 0, SMILES O=CC1=CC=C(O)C=C1
- H2O2 (MNXM732620; chebi:16240), H2O2, charge 0, SMILES [H]OO[H]
EC numbers: 1.1.3.19 (4-hydroxymandelate oxidase (decarboxylating))

The same reaction in each source database:
- KEGG R02673 ((S)-2-hydroxy-2-(4-hydroxyphenyl)acetate:oxygen 1-oxidoreductase): (S)-4-Hydroxymandelate + Oxygen <=> 4-Hydroxybenzaldehyde + Hydrogen peroxide + CO2
- MetaCyc 4-HYDROXYMANDELATE-OXIDASE-RXN: (S)-4-hydroxymandelate + dioxygen + H+ => 4-hydroxybenzaldehyde + CO2 + hydrogen peroxide
- Rhea 15833: (S)-4-hydroxymandelate + O2 + H(+) = 4-hydroxybenzaldehyde + H2O2 + CO2
- ModelSEED rxn01934 ((S)-2-Hydroxy-2-(4-hydroxyphenyl)acetate:oxygen 1-oxidoreductase; (S)-2-hydroxy-2-(4-hydroxyphenyl)acetate:oxygen 1-oxidoreductase; 4-hydroxymandelate oxidase; L-4-hydroxymandelate oxidase (decarboxylating); R02673): O2 + H+ + (S)-4-Hydroxymandelate = CO2 + H2O2 + p-Hydroxybenzaldehyde
